EC 4.2.99.18: DNA-(apurinic or apyrimidinic site) lyase (BRENDA) (part 10 of 21)
Reaction: the C-O-P bond 3' to the apurinic or apyrimidinic site in DNA is broken by a beta-elimination reaction, leaving a 3'-terminal unsaturated sugar and a product with a terminal 5'-phosphate

IC50:
- The APE1 inhibitory profile of some of the most potent compounds indicates that along with two terminal fingerprint negatively ionizable features or bioisostere groups of negatively ionizable features, an optimum sized central hydrophobic core with or without a favorably substituted H-bond acceptor-donor functional group is essential for a compound being recognized by APE1 and inhibit its catalytic activity; Homo sapiens [Zawahir 2009]
- 0.000004 mM for 4-[dihydroxy(oxido)-lamba5-stibanyl]-2-nitrobenzoic acid (pH and temperature not specified in the publication); Homo sapiens [Laev 2017]
- 0.000017 mM for ethyl 4-[4-[dihydroxy(oxido)-lambda5-stibanyl]phenyl]butanoate (pH and temperature not specified in the publication); Homo sapiens [Laev 2017]
- 0.000055 mM for 3,3'-[(3-carboxy-4-oxocyclohexa-2,5-dien-1-ylidene)methanediyl]bis(6-hydroxybenzoic acid) (pH and temperature not specified in the publication); Homo sapiens [Laev 2017]
- 0.00008 mM for 1-[[2-(ethylamino)ethyl]amino]-4-(hydroxymethyl)-9H-thioxanthen-9-one (pH and temperature not specified in the publication); Homo sapiens [Laev 2017]
- 0.00011 mM for 2,5-dihydroxy-DL-tyrosine (pH and temperature not specified in the publication); Homo sapiens [Laev 2017]
- 0.0002 mM for (2E)-3-[3-[dihydroxy(oxido)-lambda5-stibanyl]phenyl]prop-2-enoic acid (pH and temperature not specified in the publication); Homo sapiens [Laev 2017]
- 0.0002 mM for 3,3',4,4',5,5'-hexabromobiphenyl (pH and temperature not specified in the publication); Homo sapiens [Laev 2017]
- 0.00025 mM for 1-amino-4-[[4-([4-chloro-6-[(4-sulfophenyl)amino]-1,3,5-triazin-2-yl]amino)phenyl]amino]-9,10-dioxo-9,10-dihydroanthracene-2-sulfonic acid (pH and temperature not specified in the publication); Homo sapiens [Laev 2017]
- 0.00025 mM for 5-(acetylamino)-2-[(E)-2-(4-isothiocyanato-3-sulfophenyl)ethenyl]benzenesulfonic acid (non-preferred name) (pH and temperature not specified in the publication); Homo sapiens [Laev 2017]
- 0.00025 mM for 5-(acetylamino)-2-[2-(4-isothiocyanato-3-sulfophenyl)ethenyl] benzenesulfonic acid (pH 8.0, 37°C, recombinant enzyme); Homo sapiens [Guerreiro 2016]
- 0.00028 mM for (2E)-2-(3,4-dihydroxybenzoyl)-3-(3,4-dihydroxyphenyl)prop-2-enenitrile (pH and temperature not specified in the publication); Homo sapiens [Laev 2017]
- 0.0003 mM for N-[4-[dihydroxy(oxido)-lambda5-stibanyl]phenyl]benzamide (pH and temperature not specified in the publication); Homo sapiens [Laev 2017]
- 0.00032 mM for 3,5,7-trihydroxy-2-(3,4,5-trihydroxyphenyl)-4H-chromen-4-one (pH and temperature not specified in the publication); Homo sapiens [Laev 2017]
- 0.0004 mM for 3,6,7-trimethoxyphenanthrene-2,5-diol (pH and temperature not specified in the publication); Homo sapiens [Laev 2017]
- 0.0004 mM for 3,8,9,10-tetrahydroxypyrano[3,2-c]isochromene-2,6-dione (pH and temperature not specified in the publication); Homo sapiens [Laev 2017]
- 0.0005 mM for 4-[methyl(nitroso)amino]benzene-1,2-diol (pH and temperature not specified in the publication); Homo sapiens [Laev 2017]
- 0.0005 mM for 6-hydroxy-DL-DOPA (IC50 less than 0.0005 mM); Homo sapiens [Simeonov 2009]
- 0.0005 mM for mitoxanthrone (IC50 less than 0.0005 mM); Homo sapiens [Simeonov 2009]
- 0.0005 mM for myricetin (IC50 less than 0.0005 mM); Homo sapiens [Simeonov 2009]
- 0.0005 mM for Reactive blue 2 (IC50 less than 0.0005 mM); Homo sapiens [Simeonov 2009]
- 0.0008 mM for 2,4-di-tert-butylphenyl 3-chloro-1-benzothiophene-2-carboxylate (pH and temperature not specified in the publication); Homo sapiens [Laev 2017]
- 0.0009 mM for N-(3,5-dichlorophenyl)-4-(2'-fluorobiphenyl-4-yl)-5-methyl-1,3-thiazol-2-amine (pH and temperature not specified in the publication); Homo sapiens [Laev 2017]
- 0.001 mM for (2E)-2-[(3-bromo-1,4-dioxo-1,4-dihydronaphthalen-2-yl)methylidene]-4-methoxybutanoic acid (pH and temperature not specified in the publication); Homo sapiens [Laev 2017]
- 0.001 mM for (2E)-2-methyl-3-[3-(methylsulfanyl)-1,4-dioxo-1,4-dihydronaphthalen-2-yl]prop-2-enoic acid (pH and temperature not specified in the publication); Homo sapiens [Laev 2017]
- 0.001 mM for (2E)-3-(3-chloro-1,4-dioxo-1,4-dihydronaphthalen-2-yl)-2-methylprop-2-enoic acid (pH and temperature not specified in the publication); Homo sapiens [Laev 2017]
- 0.001 mM for (2E)-3-(3-chloro-1,4-dioxo-1,4-dihydronaphthalen-2-yl)-N-(2-hydroxyethyl)-2-methylprop-2-enamide (pH and temperature not specified in the publication); Homo sapiens [Laev 2017]
- 0.001 mM for (2E)-3-(3-methoxy-1,4-dioxo-1,4-dihydronaphthalen-2-yl)-2-methylprop-2-enoic acid (pH and temperature not specified in the publication); Homo sapiens [Laev 2017]
- 0.001 mM for (5R)-4-hydroxy-3,5-dimethyl-5-((2S)-3-methylpent-4-en-2-yl)thiophen-2(5H)-one (pH and temperature not specified in the publication); Homo sapiens [Laev 2017]
- 0.0013 mM for 2-(4-chlorophenyl)-4-(2'-fluorobiphenyl-4-yl)-5-methyl-1,3-thiazole (pH and temperature not specified in the publication); Homo sapiens [Laev 2017]
- 0.0014 mM for (3-chloro-1-benzothiophen-2-yl)[(2Z)-2-[(2-chlorophenyl)imino]-4-methylidene-3-thia-1-azaspiro[4.5]dec-1-yl]methanone (pH and temperature not specified in the publication); Homo sapiens [Laev 2017]
- 0.0014 mM for 2-aminobenzene-1,3,5-trisulfonamide (pH and temperature not specified in the publication); Homo sapiens [Laev 2017]
- 0.0016 mM for 7-chloro-2-(2-fluorophenyl)-4H-3,1-benzoxazin-4-one (pH and temperature not specified in the publication); Homo sapiens [Laev 2017]
- 0.0016 mM for N-(3-chlorophenyl)-5,6-dihydro-4H-cyclopenta[d][1,2]oxazole-3-carboxamide (pH and temperature not specified in the publication); Homo sapiens [Laev 2017]
- 0.0016 mM for N-(3-chlorophenyl)-5,6-dihydro-4H-cyclopenta[d]isoxazole-3-carboxamide; Homo sapiens [Bapat 2010]
- 0.0017 mM for 2-[(Z)-(4-hydroxy-3-methylphenyl)(3-methyl-4-methylidenecyclohexa-2,5-dien-1-ylidene)methyl]benzoic acid (pH and temperature not specified in the publication); Homo sapiens [Laev 2017]
- 0.0017 mM for 4'-(2-chloro-6-nitrophenoxy)biphenyl-4-yl 4-tert-butylbenzenesulfonate (pH and temperature not specified in the publication); Homo sapiens [Laev 2017]
- 0.0017 mM for [4-(2,5-dimethyl-1H-pyrrol-1-yl)phenoxy]acetic acid; Homo sapiens [Bapat 2010]
- 0.0017 mM for [4-(2,5-dimethyl-1H-pyrrol-1-yl)phenoxy]acetic acid (pH and temperature not specified in the publication); Homo sapiens [Laev 2017]
- 0.0018 mM for (3a'S,6a'R)-5'-(1,3-benzodioxol-5-ylmethyl)-3'-(2-carboxyethyl)-7-chloro-2,4',6'-trioxo-1,2,3',3a',4',5',6',6a'-octahydro-2'H-spiro[indole-3,1'-pyrrolo[3,4-c]pyrrol[2]ium] (pH and temperature not specified in the publication); Homo sapiens [Laev 2017]
- 0.0018 mM for biphenyl-4,4'-diyl bis(3,4-dichlorobenzenesulfonate) (pH and temperature not specified in the publication); Homo sapiens [Laev 2017]
- 0.002 mM for (2E)-3-(3-bromo-1,4-dioxo-1,4-dihydronaphthalen-2-yl)-2-methylprop-2-enoic acid (pH and temperature not specified in the publication); Homo sapiens [Laev 2017]
- 0.002 mM for (2R)-1-(1-benzofuran-2-yl)-2-(1,3-benzothiazol-2-yl)-2-hydroxyethanone (pH and temperature not specified in the publication); Homo sapiens [Laev 2017]
- 0.002 mM for 1,4-dihydroxy-5,8-bis([2-[(2-hydroxyethyl)amino]ethyl]amino)anthracene-9,10-dione (pH and temperature not specified in the publication); Homo sapiens [Laev 2017]
- 0.002 mM for 2-(2,4-dichlorophenyl)-6-nitro-4H-3,1-benzoxazin-4-one (pH and temperature not specified in the publication); Homo sapiens [Laev 2017]
- 0.002 mM for N-[3-(1,3-benzothiazol-2-yl)-6-(propan-2-yl)-4,5,6,7-tetrahydrothieno[2,3-c]pyridin-2-yl]acetamide (pH and temperature not specified in the publication); Homo sapiens [Laev 2017]
- 0.0021 mM for 2,4,9-trimethylbenzo[b][1,8]naphthyridin-5-amine (pH and temperature not specified in the publication); Homo sapiens [Laev 2017]
- 0.0021 mM for 2,4,9-trimethylpyridino[2,3-b]quinoline-5-ylamine; Homo sapiens [Bapat 2010]
- 0.0028 mM for (5E)-1-(furan-2-ylmethyl)-5-[(2E)-3-(furan-2-yl)prop-2-en-1-ylidene]pyrimidine-2,4,6(1H,3H,5H)-trione (pH and temperature not specified in the publication); Homo sapiens [Laev 2017]
- 0.0029 mM for 8-[(2E)-2-(1,3-benzodioxol-5-ylmethylidene)hydrazinyl]-6-methyl[1,3]dioxolo[4,5-g]quinoline (pH and temperature not specified in the publication); Homo sapiens [Laev 2017]
- 0.0029 mM for N-[3-(1,3-benzothiazol-2-yl)-4,5,6,7-tetrahydrothieno[2,3-c]pyridin-2-yl]acetamide (pH and temperature not specified in the publication); Homo sapiens [Laev 2017]
- 0.0029 mM for N-[3-(4-phenyl-1,3-thiazol-2-yl)-6-(propan-2-yl)-4,5,6,7-tetrahydrothieno[2,3-c]pyridin-2-yl]acetamide (pH and temperature not specified in the publication); Homo sapiens [Laev 2017]
- 0.003 mM for (2E)-2-[(3-chloro-1,4-dioxo-1,4-dihydronaphthalen-2-yl)methylidene]-4-methoxybutanoic acid (pH and temperature not specified in the publication); Homo sapiens [Laev 2017]
- 0.003 mM for (2E)-3-(1,4-dioxo-1,4-dihydronaphthalen-2-yl)-2-methylprop-2-enoic acid (pH and temperature not specified in the publication); Homo sapiens [Laev 2017]
- 0.003 mM for (2E)-3-(2-chloro-4,5-dimethoxy-3,6-dioxocyclohexa-1,4-dien-1-yl)-2-methylprop-2-enoic acid (pH and temperature not specified in the publication); Homo sapiens [Laev 2017]
- 0.003 mM for 1,3-bis(1,3-benzothiazol-2-ylsulfanyl)propan-2-one (pH and temperature not specified in the publication); Homo sapiens [Laev 2017]
- 0.003 mM for 2-[(5R)-3-(naphthalen-2-yl)-5-phenyl-2,5-dihydro-1H-pyrazol-1-yl]-2-oxoethyl 5-nitrothiophene-2-carboxylate (pH and temperature not specified in the publication); Homo sapiens [Laev 2017]
- 0.003 mM for 2-[(5Z)-5-[1-(carboxymethyl)-2-oxo-1,2-dihydro-3H-indol-3-ylidene]-4-oxo-2-thioxo-1,3-thiazolidin-3-yl]-3-phenylpropanoic acid (small-molecule inhibitor containing 1 hydrophobic feature, 1 H-bond acceptor and 2 negative ionizable features, preincubation at a final concentration of 0.05 nM with the inhibitor in buffer (50mM NaCl, 1 mM HEPES, pH 7.5, 50 microM EDTA, 50 microM DTT, 10% glycerol, 7.5 mM MnCl2, 0.1 mg/ml bovine serum albumin, 10 mM 2-mercaptoethanol, 10% DMSO and 25 mM MOPS, pH 7.2) at 30°C for 10 min. 200 nM of the 5'-end 32P-labeled linear oligonucleotide substrate is added); Homo sapiens [Zawahir 2009]
- 0.003 mM for 2-[5-[1-(carboxymethyl)-2-oxo-2,3-dihydro-1H-indol-3-yl]-4-oxo-2-thioxo-1,3-thiazolidin-3-yl]-3-phenylpropanoic acid (pH and temperature not specified in the publication); Homo sapiens [Laev 2017]
- 0.0031 mM for 7-nitro-1H-indole-2-carboxylic acid (pH and temperature not specified in the publication); Homo sapiens [Laev 2017]
- 0.0033 mM for N-[3-(1,3-benzothiazol-2-yl)-5,6-dihydro-4H-thieno[2,3-c]pyrrol-2-yl]acetamide (pH and temperature not specified in the publication); Homo sapiens [Laev 2017]
- 0.004 mM for 2,2'-[butane-1,4-diylbis(1H-benzimidazole-2,1-diyl)]diacetic acid (pH and temperature not specified in the publication); Homo sapiens [Laev 2017]
- 0.004 mM for 2,2'-[butane-1,4-diylbis(1H-benzimidazole-2,1-diyl)]diacetic acid (small-molecule inhibitor containing 4 H-bond acceptors and 3 negative ionizable features, preincubation at a final concentration of 0.05 nM with the inhibitor in buffer (50mM NaCl, 1 mM HEPES, pH 7.5, 50 microM EDTA, 50 microM DTT, 10% glycerol, 7.5 mM MnCl2, 0.1 mg/ml bovine serum albumin, 10 mM 2-mercaptoethanol, 10% DMSO and 25 mM MOPS, pH 7.2) at 30°C for 10 min. 200 nM of the 5'-end 32P-labeled linear oligonucleotide substrate is added); Homo sapiens [Zawahir 2009]
- 0.004 mM for 2-(carboxymethyl)-4-([4-[(4-carboxyphenyl)sulfanyl]phenyl]sulfonyl)benzoic acid (pH and temperature not specified in the publication); Homo sapiens [Laev 2017]
- 0.004 mM for 3-(1-(carboxymethyl)-5-(4-chlorophenyl)-1H-pyrrol-2-yl)propanoic acid (preincubation at a final concentration of 0.05 nM with the inhibitor in buffer (50mM NaCl, 1 mM HEPES, pH 7.5, 50 microM EDTA, 50 microM DTT, 10% glycerol, 7.5 mM MnCl2, 0.1 mg/ml bovine serum albumin, 10 mM 2-mercaptoethanol, 10% DMSO and 25 mM MOPS, pH 7.2) at 30°C for 10 min. 200 nM of the 5'-end 32P-labeled linear oligonucleotide substrate is added); Homo sapiens [Zawahir 2009]
- 0.004 mM for 3-[1-(carboxymethyl)-5-(4-chlorophenyl)-1H-pyrrol-2-yl]propanoic acid (pH and temperature not specified in the publication); Homo sapiens [Laev 2017]
- 0.004 mM for 4-(4-(4-carboxyphenylthio)phenylsulfonyl)benzene-1,2-dioic acid (preincubation at a final concentration of 0.05 nM with the inhibitor in buffer (50mM NaCl, 1 mM HEPES, pH 7.5, 50 microM EDTA, 50 microM DTT, 10% glycerol, 7.5 mM MnCl2, 0.1 mg/ml bovine serum albumin, 10 mM 2-mercaptoethanol, 10% DMSO and 25 mM MOPS, pH 7.2) at 30°C for 10 min. 200 nM of the 5'-end 32P-labeled linear oligonucleotide substrate is added); Homo sapiens [Zawahir 2009]
- 0.004 mM for N-(9,10-dioxo-9,10-dihydroanthracen-1-yl)-2-(1H-1,2,4-triazol-5-ylsulfanyl)acetamide (pH and temperature not specified in the publication); Homo sapiens [Laev 2017]
- 0.0041 mM for 8-[(2E)-2-[(9-ethyl-9H-carbazol-3-yl)methylidene]hydrazinyl]-6-methyl[1,3]dioxolo[4,5-g]quinoline (pH and temperature not specified in the publication); Homo sapiens [Laev 2017]
- 0.0044 mM for 1-methyl-4-[(1E)-1-[2-(6-methyl[1,3]dioxolo[4,5-g]quinolin-8-yl)hydrazinylidene]ethyl]-2-phenyl-1,2-dihydro-3H-pyrazol-3-one (pH and temperature not specified in the publication); Homo sapiens [Laev 2017]
- 0.005 mM for 1-[[2-(ethylamino)ethyl]amino]-4-methyl-9H-thioxanthen-9-one (pH and temperature not specified in the publication); Homo sapiens [Laev 2017]
- 0.005 mM for 5,5'-[ethane-1,2-diylbis(sulfanediylmethanediyl)]bis(2-methylfuran-3-carboxylic acid) (pH and temperature not specified in the publication); Homo sapiens [Laev 2017]
- 0.005 mM for 5,5'-[methanediylbis(sulfanediylmethanediyl)]bis(2-methylfuran-3-carboxylic acid) (small-molecule inhibitor containing 4 H-bond acceptors and 3 negative ionizable features, preincubation at a final concentration of 0.05 nM with the inhibitor in buffer (50mM NaCl, 1 mM HEPES, pH 7.5, 50 microM EDTA, 50 microM DTT, 10% glycerol, 7.5 mM MnCl2, 0.1 mg/ml bovine serum albumin, 10 mM 2-mercaptoethanol, 10% DMSO and 25 mM MOPS, pH 7.2) at 30°C for 10 min. 200 nM of the 5'-end 32P-labeled linear oligonucleotide substrate is added); Homo sapiens [Zawahir 2009]
- 0.006 mM for 3-(5-((E)-(3-(carboxymethyl)-4-oxo-2-sulfanylidene-1,3-thiazolidin-5-ylidene)methyl)furan-2-yl)benzoic acid (preincubation at a final concentration of 0.05 nM with the inhibitor in buffer (50mM NaCl, 1 mM HEPES, pH 7.5, 50 microM EDTA, 50 microM DTT, 10% glycerol, 7.5 mM MnCl2, 0.1 mg/ml bovine serum albumin, 10 mM 2-mercaptoethanol, 10% DMSO and 25 mM MOPS, pH 7.2) at 30°C for 10 min. 200 nM of the 5'-end 32P-labeled linear oligonucleotide substrate is added); Homo sapiens [Zawahir 2009]
- 0.006 mM for 3-[(4Z)-4-[1-(carboxymethyl)-2-oxo-1,2-dihydro-3H-indol-3-ylidene]-5-oxo-2-thioxoimidazolidin-1-yl]propanoic acid (small-molecule inhibitor containing 1 hydrophobic feature, 1 H-bond acceptor and 2 negative ionizable features, preincubation at a final concentration of 0.05 nM with the inhibitor in buffer (50mM NaCl, 1 mM HEPES, pH 7.5, 50 microM EDTA, 50 microM DTT, 10% glycerol, 7.5 mM MnCl2, 0.1 mg/ml bovine serum albumin, 10 mM 2-mercaptoethanol, 10% DMSO and 25 mM MOPS, pH 7.2) at 30°C for 10 min. 200 nM of the 5'-end 32P-labeled linear oligonucleotide substrate is added); Homo sapiens [Zawahir 2009]
- 0.006 mM for 4-((2-carboxyphenoxy)methyl)-2,5-dimethylfuran-3-carboxylic acid (preincubation at a final concentration of 0.05 nM with the inhibitor in buffer (50mM NaCl, 1 mM HEPES, pH 7.5, 50 microM EDTA, 50 microM DTT, 10% glycerol, 7.5 mM MnCl2, 0.1 mg/ml bovine serum albumin, 10 mM 2-mercaptoethanol, 10% DMSO and 25 mM MOPS, pH 7.2) at 30°C for 10 min. 200 nM of the 5'-end 32P-labeled linear oligonucleotide substrate is added); Homo sapiens [Zawahir 2009]
- 0.006 mM for 4-(4-(4-carboxyphenylsulfonyl)phenyl)sulfanylbenzene-1,2-dioic acid (preincubation at a final concentration of 0.05 nM with the inhibitor in buffer (50mM NaCl, 1 mM HEPES, pH 7.5, 50 microM EDTA, 50 microM DTT, 10% glycerol, 7.5 mM MnCl2, 0.1 mg/ml bovine serum albumin, 10 mM 2-mercaptoethanol, 10% DMSO and 25 mM MOPS, pH 7.2) at 30°C for 10 min. Then, 200 nM of the 5'-end 32P-labeled linear oligonucleotide substrate is added); Homo sapiens [Zawahir 2009]
- 0.006 mM for 5-([[(4-carboxy-5-methylfuran-2-yl)methyl]sulfanyl]methyl)-3-methylfuran-2-carboxylic acid (small-molecule inhibitor containing 4 H-bond acceptors and 3 negative ionizable features, preincubation at a final concentration of 0.05 nM with the inhibitor in buffer (50mM NaCl, 1 mM HEPES, pH 7.5, 50 microM EDTA, 50 microM DTT, 10% glycerol, 7.5 mM MnCl2, 0.1 mg/ml bovine serum albumin, 10 mM 2-mercaptoethanol, 10% DMSO and 25 mM MOPS, pH 7.2) at 30°C for 10 min. 200 nM of the 5'-end 32P-labeled linear oligonucleotide substrate is added); Homo sapiens [Zawahir 2009]
- 0.006 mM for [(3Z)-3-[3-(4-bromophenyl)-4-oxo-2-thioxo-1,3-thiazolidin-5-ylidene]-2-oxo-2,3-dihydro-1H-indol-1-yl]acetic acid (small-molecule inhibitor containing 1 hydrophobic feature, 1 H-bond acceptor and 2 negative ionizable features, preincubation at a final concentration of 0.05 nM with the inhibitor in buffer (50mM NaCl, 1 mM HEPES, pH 7.5, 50 microM EDTA, 50 microM DTT, 10% glycerol, 7.5 mM MnCl2, 0.1 mg/ml bovine serum albumin, 10 mM 2-mercaptoethanol, 10% DMSO and 25 mM MOPS, pH 7.2) at 30°C for 10 min. 200 nM of the 5'-end 32P-labeled linear oligonucleotide substrate is added); Homo sapiens [Zawahir 2009]
- 0.0064 mM for 4-((2,6,8-trimethylquinolin-4-yl)amino)phenol; Homo sapiens [Bapat 2010]
- 0.0068 mM for 4-[(4Z)-4-([5-[4-chloro-3-(ethoxycarbonyl)phenyl]furan-2-yl]methylidene)-3-methyl-5-oxo-4,5-dihydro-1H-pyrazol-1-yl]benzoic acid (pH and temperature not specified in the publication); Homo sapiens [Laev 2017]
- 0.0068 mM for 4-benzyl-1-(3-[[(3-nitrophenyl)sulfonyl]amino]quinoxalin-2-yl)pyridinium (pH and temperature not specified in the publication); Homo sapiens [Laev 2017]
- 0.0071 mM for tetrahydrofuran-2-ylmethyl 6-(furan-2-yl)-3-methyl-4-oxo-4,5,6,7-tetrahydro-1H-indole-2-carboxylate (pH and temperature not specified in the publication); Homo sapiens [Laev 2017]
- 0.00776 mM for 6-amino-4-hydroxy-5-[(4-nitro-2-sulfophenyl)azo]-2-naphtalenesulfonic acid (pH 8.0, 37°C, recombinant enzyme); Homo sapiens [Guerreiro 2016]
- 0.00776 mM for 6-amino-4-hydroxy-5-[(E)-(4-nitro-2-sulfophenyl)diazenyl]naphthalene-2-sulfonic acid (pH and temperature not specified in the publication); Homo sapiens [Laev 2017]
- 0.008 mM for 2,2'-[(6-oxo-6H-benzo[c]chromene-1,3-diyl)bis(oxy)]dipropanoic acid (small-molecule inhibitor containing 1 hydrophobic feature, 1 H-bond acceptor and 2 negative ionizable features, preincubation at a final concentration of 0.05 nM with the inhibitor in buffer (50mM NaCl, 1 mM HEPES, pH 7.5, 50 microM EDTA, 50 microM DTT, 10% glycerol, 7.5 mM MnCl2, 0.1 mg/ml bovine serum albumin, 10 mM 2-mercaptoethanol, 10% DMSO and 25 mM MOPS, pH 7.2) at 30°C for 10 min. 200 nM of the 5'-end 32P-labeled linear oligonucleotide substrate is added); Homo sapiens [Zawahir 2009]
- 0.008 mM for 2-(5-(2-(2-carboxyphenyl)-1,3-dioxo-2,3-dihydro-1H-isoindol-5-yl)carbonyl-1,3-dioxo-2,3-dihydro-1H-isoindol-2-yl)benzoic acid (preincubation at a final concentration of 0.05 nM with the inhibitor in buffer (50mM NaCl, 1 mM HEPES, pH 7.5, 50 microM EDTA, 50 microM DTT, 10% glycerol, 7.5 mM MnCl2, 0.1 mg/ml bovine serum albumin, 10 mM 2-mercaptoethanol, 10% DMSO and 25 mM MOPS, pH 7.2) at 30°C for 10 min. 200 nM of the 5'-end 32P-labeled linear oligonucleotide substrate is added); Homo sapiens [Zawahir 2009]
- 0.0085 mM for (2E)-2-[(4,5-dimethoxy-2-methyl-3,6-dioxocyclohexa-1,4-dien-1-yl)methylidene]-N-methoxydodecanamide (pH and temperature not specified in the publication); Homo sapiens [Laev 2017]
- 0.00885 mM for 6-amino-5-[(4-amino-2-sulfophenyl)azo]-4-hydroxy-2-naphtalenesulfonic acid (pH 8.0, 37°C, recombinant enzyme); Homo sapiens [Guerreiro 2016]
- 0.00885 mM for 6-amino-5-[(E)-(4-amino-2-sulfophenyl)diazenyl]-4-hydroxynaphthalene-2-sulfonic acid (pH and temperature not specified in the publication); Homo sapiens [Laev 2017]
- 0.009 mM for 2-((Z)-2-oxo-3-(4-oxo-2-thioxothiazolidin-5-ylidene)indolin-1-yl)acetic acid (preincubation at a final concentration of 0.05 nM with the inhibitor in buffer (50mM NaCl, 1 mM HEPES, pH 7.5, 50 microM EDTA, 50 microM DTT, 10% glycerol, 7.5 mM MnCl2, 0.1 mg/ml bovine serum albumin, 10 mM 2-mercaptoethanol, 10% DMSO and 25 mM MOPS, pH 7.2) at 30°C for 10 min. 200 nM of the 5'-end 32P-labeled linear oligonucleotide substrate is added); Homo sapiens [Zawahir 2009]
- 0.009 mM for 3-(1-(carboxymethyl)-5-(4-fluorophenyl)-1H-pyrrol-2-yl)propanoic acid (preincubation at a final concentration of 0.05 nM with the inhibitor in buffer (50mM NaCl, 1 mM HEPES, pH 7.5, 50 microM EDTA, 50 microM DTT, 10% glycerol, 7.5 mM MnCl2, 0.1 mg/ml bovine serum albumin, 10 mM 2-mercaptoethanol, 10% DMSO and 25 mM MOPS, pH 7.2) at 30°C for 10 min. 200 nM of the 5'-end 32P-labeled linear oligonucleotide substrate is added); Homo sapiens [Zawahir 2009]
- 0.009 mM for 3-(1-(carboxymethyl)-5-(thiophen-2-yl)-1H-pyrrol-2-yl)propanoic acid (preincubation at a final concentration of 0.05 nM with the inhibitor in buffer (50mM NaCl, 1 mM HEPES, pH 7.5, 50 microM EDTA, 50 microM DTT, 10% glycerol, 7.5 mM MnCl2, 0.1 mg/ml bovine serum albumin, 10 mM 2-mercaptoethanol, 10% DMSO and 25 mM MOPS, pH 7.2) at 30°C for 10 min. 200 nM of the 5'-end 32P-labeled linear oligonucleotide substrate is added); Homo sapiens [Zawahir 2009]
- 0.01 mM for (2E)-2-[(4,5-dimethoxy-2-methyl-3,6-dioxocyclohexa-1,4-dien-1-yl)methylidene]dodecanoic acid (pH and temperature not specified in the publication); Homo sapiens [Laev 2017]
- 0.01 mM for 4-(4-(4-carboxyphenoxy)phenylsulfonyl)benzene-1,2-dioic acid (preincubation at a final concentration of 0.05 nM with the inhibitor in buffer (50mM NaCl, 1 mM HEPES, pH 7.5, 50 microM EDTA, 50 microM DTT, 10% glycerol, 7.5 mM MnCl2, 0.1 mg/ml bovine serum albumin, 10 mM 2-mercaptoethanol, 10% DMSO and 25 mM MOPS, pH 7.2) at 30°C for 10 min. 200 nM of the 5'-end 32P-labeled linear oligonucleotide substrate is added); Homo sapiens [Zawahir 2009]
- 0.011 mM for 2,2'-(3,7-dioxo-5,7-dihydro-1H,3H-benzo[1,2-c:4,5-c']difuran-1,5-diyl)diacetic acid (small-molecule inhibitor containing 1 hydrophobic feature, 1 H-bond acceptor and 2 negative ionizable features, preincubation at a final concentration of 0.05 nM with the inhibitor in buffer (50 mM NaCl, 1 mM HEPES, pH 7.5, 50 microM EDTA, 50 microM DTT, 10% glycerol, 7.5 mM MnCl2, 0.1 mg/ml bovine serum albumin, 10 mM 2-mercaptoethanol, 10% DMSO and 25 mM MOPS, pH 7.2) at 30°C for 10 min. 200 nM of the 5'-end 32P-labeled linear oligonucleotide substrate is added); Homo sapiens [Zawahir 2009]
- 0.011 mM for 3-((3,4-dimethylphenoxy)methyl)furan-2-carboxylic acid (preincubation at a final concentration of 0.05 nM with the inhibitor in buffer (50mM NaCl, 1 mM HEPES, pH 7.5, 50 microM EDTA, 50 microM DTT, 10% glycerol, 7.5 mM MnCl2, 0.1 mg/ml bovine serum albumin, 10 mM 2-mercaptoethanol, 10% DMSO and 25 mM MOPS, pH 7.2) at 30°C for 10 min. 200 nM of the 5'-end 32P-labeled linear oligonucleotide substrate is added); Homo sapiens [Zawahir 2009]
- 0.011 mM for [(3Z)-3-(3-[[(2-hydroxyphenyl)carbonyl]amino]-4-oxo-2-thioxo-1,3-thiazolidin-5-ylidene)-2-oxo-2,3-dihydro-1H-indol-1-yl]acetic acid (small-molecule inhibitor containing 1 hydrophobic feature, 1 H-bond acceptor and 2 negative ionizable features, preincubation at a final concentration of 0.05 nM with the inhibitor in buffer (50mM NaCl, 1 mM HEPES, pH 7.5, 50 microM EDTA, 50 microM DTT, 10% glycerol, 7.5 mM MnCl2, 0.1 mg/ml bovine serum albumin, 10 mM 2-mercaptoethanol, 10% DMSO and 25 mM MOPS, pH 7.2) at 30°C for 10 min. 200 nM of the 5'-end 32P-labeled linear oligonucleotide substrate is added); Homo sapiens [Zawahir 2009]
- 0.012 mM for 3-(1-(carboxymethyl)-5-p-tolyl-1H-pyrrol-2-yl)propanoic acid (preincubation at a final concentration of 0.05 nM with the inhibitor in buffer (50mM NaCl, 1 mM HEPES, pH 7.5, 50 microM EDTA, 50 microM DTT, 10% glycerol, 7.5 mM MnCl2, 0.1 mg/ml bovine serum albumin, 10 mM 2-mercaptoethanol, 10% DMSO and 25 mM MOPS, pH 7.2) at 30°C for 10 min. 200 nM of the 5'-end 32P-labeled linear oligonucleotide substrate is added); Homo sapiens [Zawahir 2009]
- 0.012 mM for 4-[(4Z)-4-[1-(carboxymethyl)-2-oxo-1,2-dihydro-3H-indol-3-ylidene]-5-oxo-2-thioxoimidazolidin-1-yl]butanoic acid (small-molecule inhibitor containing 1 hydrophobic feature, 1 H-bond acceptor and 2 negative ionizable features, preincubation at a final concentration of 0.05 nM with the inhibitor in buffer (50mM NaCl, 1 mM HEPES, pH 7.5, 50 microM EDTA, 50 microM DTT, 10% glycerol, 7.5 mM MnCl2, 0.1 mg/ml bovine serum albumin, 10 mM 2-mercaptoethanol, 10% DMSO and 25 mM MOPS, pH 7.2) at 30°C for 10 min. 200 nM of the 5'-end 32P-labeled linear oligonucleotide substrate is added); Homo sapiens [Zawahir 2009]
- 0.013 mM for [(5Z)-5-[1-(carboxymethyl)-2-oxo-1,2-dihydro-3H-indol-3-ylidene]-4-oxo-2-thioxo-1,3-thiazolidin-3-yl]acetic acid (small-molecule inhibitor containing 1 hydrophobic feature, 1 H-bond acceptor and 2 negative ionizable features, preincubation at a final concentration of 0.05 nM with the inhibitor in buffer (50mM NaCl, 1 mM HEPES, pH 7.5, 50 microM EDTA, 50 microM DTT, 10% glycerol, 7.5 mM MnCl2, 0.1 mg/ml bovine serum albumin, 10 mM 2-mercaptoethanol, 10% DMSO and 25 mM MOPS, pH 7.2) at 30°C for 10 min. 200 nM of the 5'-end 32P-labeled linear oligonucleotide substrate is added); Homo sapiens [Zawahir 2009]
- 0.015 mM for 3,3'-(2-thioxo-1H-benzimidazole-1,3(2H)-diyl)dipropanoic acid (small-molecule inhibitor containing 1 hydrophobic feature, 1 H-bond acceptor and 2 negative ionizable features, preincubation at a final concentration of 0.05 nM with the inhibitor in buffer (50mM NaCl, 1 mM HEPES, pH 7.5, 50 microM EDTA, 50 microM DTT, 10% glycerol, 7.5 mM MnCl2, 0.1 mg/ml bovine serum albumin, 10 mM 2-mercaptoethanol, 10% DMSO and 25 mM MOPS, pH 7.2) at 30°C for 10 min. 200 nM of the 5'-end 32P-labeled linear oligonucleotide substrate is added); Homo sapiens [Zawahir 2009]
- 0.015 mM for 3-[[4-(carboxymethyl)benzyl]sulfanyl]-8-methyl-5H-[1,2,4]triazino[5,6-b]indole-5-carboxylic acid (small-molecule inhibitor containing 1 hydrophobic feature, 1 H-bond acceptor and 2 negative ionizable features, preincubation at a final concentration of 0.05 nM with the inhibitor in buffer (50mM NaCl, 1 mM HEPES, pH 7.5, 50 microM EDTA, 50 microM DTT, 10% glycerol, 7.5 mM MnCl2, 0.1 mg/ml bovine serum albumin, 10 mM 2-mercaptoethanol, 10% DMSO and 25 mM MOPS, pH 7.2) at 30°C for 10 min. 200 nM of the 5'-end 32P-labeled linear oligonucleotide substrate is added); Homo sapiens [Zawahir 2009]
- 0.016 mM for 2,2'-(2-oxo-1H-benzimidazole-1,3(2H)-diyl)diacetic acid (small-molecule inhibitor containing 1 hydrophobic feature, 1 H-bond acceptor and 2 negative ionizable features, preincubation at a final concentration of 0.05 nM with the inhibitor in buffer (50mM NaCl, 1 mM HEPES, pH 7.5, 50 microM EDTA, 50 microM DTT, 10% glycerol, 7.5 mM MnCl2, 0.1 mg/ml bovine serum albumin, 10 mM 2-mercaptoethanol, 10% DMSO and 25 mM MOPS, pH 7.2) at 30°C for 10 min. 200 nM of the 5'-end 32P-labeled linear oligonucleotide substrate is added); Homo sapiens [Zawahir 2009]
- 0.016 mM for 3-[(3-chlorobenzyl)carbamoyl]-2-methoxybenzoic acid (pH and temperature not specified in the publication); Homo sapiens [Laev 2017]
- 0.016 mM for 5-(((tetrahydrofuran-2-yl)methylthio)methyl)-2-methylfuran-3-carboxylic acid (preincubation at a final concentration of 0.05 nM with the inhibitor in buffer (50mM NaCl, 1 mM HEPES, pH 7.5, 50 microM EDTA, 50 microM DTT, 10% glycerol, 7.5 mM MnCl2, 0.1 mg/ml bovine serum albumin, 10 mM 2-mercaptoethanol, 10% DMSO and 25 mM MOPS, pH 7.2) at 30°C for 10 min. 200 nM of the 5'-end 32P-labeled linear oligonucleotide substrate is added); Homo sapiens [Zawahir 2009]
- 0.017 mM for 3,3'-(1,3,4-thiadiazole-2,5-diyldisulfanediyl)dipropanoic acid (small-molecule inhibitor containing 1 H-bond acceptor and 2 negative ionizable features, preincubation at a final concentration of 0.05 nM with the inhibitor in buffer (50mM NaCl, 1 mM HEPES, pH 7.5, 50 microM EDTA, 50 microM DTT, 10% glycerol, 7.5 mM MnCl2, 0.1 mg/ml bovine serum albumin, 10 mM 2-mercaptoethanol, 10% DMSO and 25 mM MOPS, pH 7.2) at 30°C for 10 min. 200 nM of the 5'-end 32P-labeled linear oligonucleotide substrate is added); Homo sapiens [Zawahir 2009]
- 0.018 mM for 3-[(3,4-dichlorobenzyl)carbamoyl]-2-methoxybenzoic acid (pH and temperature not specified in the publication); Homo sapiens [Laev 2017]
- 0.018 mM for 3-[(3,4-dimethoxybenzyl)carbamoyl]-2-methoxybenzoic acid (pH and temperature not specified in the publication); Homo sapiens [Laev 2017]
- 0.019 mM for 2,2'-[(6-phenylpyrimidine-2,4-diyl)disulfanediyl]diacetic acid (small-molecule inhibitor containing 1 hydrophobic feature, 1 H-bond acceptor and 2 negative ionizable features, preincubation at a final concentration of 0.05 nM with the inhibitor in buffer (50mM NaCl, 1 mM HEPES, pH 7.5, 50 microM EDTA, 50 microM DTT, 10% glycerol, 7.5 mM MnCl2, 0.1 mg/ml bovine serum albumin, 10 mM 2-mercaptoethanol, 10% DMSO and 25 mM MOPS, pH 7.2) at 30°C for 10 min. 200 nM of the 5'-end 32P-labeled linear oligonucleotide substrate is added); Homo sapiens [Zawahir 2009]
- 0.019 mM for 2-methoxy-3-[(3-methoxybenzyl)carbamoyl]benzoic acid (pH and temperature not specified in the publication); Homo sapiens [Laev 2017]
- 0.02 mM for 3-(2-carboxyethyl)-4-hydroxyquinoline-6-carboxylic acid (small-molecule inhibitor containing 1 hydrophobic feature, 1 H-bond acceptor and 2 negative ionizable features, preincubation at a final concentration of 0.05 nM with the inhibitor in buffer (50mM NaCl, 1 mM HEPES, pH 7.5, 50 microM EDTA, 50 microM DTT, 10% glycerol, 7.5 mM MnCl2, 0.1 mg/ml bovine serum albumin, 10 mM 2-mercaptoethanol, 10% DMSO and 25 mM MOPS, pH 7.2) at 30°C for 10 min. 200 nM of the 5'-end 32P-labeled linear oligonucleotide substrate is added); Homo sapiens [Zawahir 2009]
- 0.02 mM for 3-[(6-amino-9H-purin-8-yl)sulfanyl]propanoic acid (small-molecule inhibitor containing 3 H-bond acceptors and 1 negative ionizable feature, preincubation at a final concentration of 0.05 nM with the inhibitor in buffer (50mM NaCl, 1 mM HEPES, pH 7.5, 50 microM EDTA, 50 microM DTT, 10% glycerol, 7.5 mM MnCl2, 0.1 mg/ml bovine serum albumin, 10 mM 2-mercaptoethanol, 10% DMSO and 25 mM MOPS, pH 7.2) at 30°C for 10 min. 200 nM of the 5'-end 32P-labeled linear oligonucleotide substrate is added); Homo sapiens [Zawahir 2009]
- 0.02 mM for 4-([[(3-carboxy-5-methylfuran-2-yl)methyl]sulfanyl]methyl)-5-methylfuran-2-carboxylic acid (small-molecule inhibitor containing 1 hydrophobic feature, 1 H-bond acceptor and 2 negative ionizable features, preincubation at a final concentration of 0.05 nM with the inhibitor in buffer (50mM NaCl, 1 mM HEPES, pH 7.5, 50 microM EDTA, 50 microM DTT, 10% glycerol, 7.5 mM MnCl2, 0.1 mg/ml bovine serum albumin, 10 mM 2-mercaptoethanol, 10% DMSO and 25 mM MOPS, pH 7.2) at 30°C for 10 min. 200 nM of the 5'-end 32P-labeled linear oligonucleotide substrate is added); Homo sapiens [Zawahir 2009]
- 0.022 mM for 4-[[(2-carboxypropyl)sulfanyl]methyl]-5-methylfuran-2-carboxylic acid (small-molecule inhibitor containing 1 hydrophobic feature, 1 H-bond acceptor and 2 negative ionizable features, preincubation at a final concentration of 0.05 nM with the inhibitor in buffer (50mM NaCl, 1 mM HEPES, pH 7.5, 50 microM EDTA, 50 microM DTT, 10% glycerol, 7.5 mM MnCl2, 0.1 mg/ml bovine serum albumin, 10 mM 2-mercaptoethanol, 10% DMSO and 25 mM MOPS, pH 7.2) at 30°C for 10 min. 200 nM of the 5'-end 32P-labeled linear oligonucleotide substrate is added); Homo sapiens [Zawahir 2009]
- 0.027 mM for 3-((pyridin-2-ylthio)methyl)benzofuran-2-carboxylic acid (preincubation at a final concentration of 0.05 nM with the inhibitor in buffer (50mM NaCl, 1 mM HEPES, pH 7.5, 50 microM EDTA, 50 microM DTT, 10% glycerol, 7.5 mM MnCl2, 0.1 mg/ml bovine serum albumin, 10 mM 2-mercaptoethanol, 10% DMSO and 25 mM MOPS, pH 7.2) at 30°C for 10 min. 200 nM of the 5'-end 32P-labeled linear oligonucleotide substrate is added); Homo sapiens [Zawahir 2009]
- 0.05 mM for ceftriaxone sodium (IC50 above 0.05 mM); Homo sapiens [Simeonov 2009]
- 0.05 mM for cephapirin sodium (IC50 above 0.05 mM); Homo sapiens [Simeonov 2009]

References:
[Zawahir 2009] Zawahir, Z.; Dayam, R.; Deng, J.; Pereira, C.; Neamati, N. Pharmacophore guided discovery of small-molecule human apurinic/apyrimidinic endonuclease 1 inhibitors (2009), J. Med. Chem., 52, 20-32.
[Bapat 2010] Bapat, A.; Glass, L.S.; Luo, M.; Fishel, M.L.; Long, E.C.; Georgiadis, M.M.; Kelley, M.R. Novel small molecule inhibitor of Ape1 endonuclease blocks proliferation and reduces viability of glioblastoma cells (2010), J. Pharmacol. Exp. Ther., 334, 988-998.
[Simeonov 2009] Simeonov, A.; Kulkarni, A.; Dorjsuren, D.; Jadhav, A.; Shen, M.; McNeill, D.R.; Austin, C.P.; Wilson, D.M. Identification and characterization of inhibitors of human apurinic/apyrimidinic endonuclease APE1 (2009), PLoS ONE, 4, e5740.
[Laev 2017] Laev, S.S.; Salakhutdinov, N.F.; Lavrik, O.I. Inhibitors of nuclease and redox activity of apurinic/apyrimidinic endonuclease 1/redox effector factor 1 (APE1/Ref-1) (2017), Bioorg. Med. Chem., 25, 2531-2544 .
[Guerreiro 2016] Guerreiro, P.S.; Estacio, S.G.; Antunes, F.; Fernandes, A.S.; Pinheiro, P.F.; Costa, J.G.; Castro, M.; Miranda, J.P.; Guedes, R.C.; Oliveira, N.G. Structure-based virtual screening toward the discovery of novel inhibitors of the DNA repair activity of the human apurinic/apyrimidinic endonuclease 1 (2016), Chem. Biol. Drug Des., 88, 915-925 .